DNAJC6: innate immunity interactions
Curated in InnateDB. Organism: Homo sapiens.

STAT5A physically associates with DNAJC6 gene (physical association; DNAJC6 DNA). chromatin immunoprecipitation array, CD4-positive, alpha-beta T cell, peripheral blood, PMID 24497979